Pathway: polypeptide chain elongation
Organism: Clostridium botulinum (strain Kyoto / Type A2)

Class: Protein biosynthesis

Member: Elongation factor P, gene efp (CLM_2114), UniProt C1FPC4
  Location: Cytoplasm
  Function: Involved in peptide bond synthesis. Stimulates efficient translation and peptide-bond synthesis on native or reconstituted 70S ribosomes in vitro. Probably functions indirectly by altering the affinity of the ribosome for aminoacyl-tRNA, thus increasing their reactivity as acceptors for peptidyl transferase.
  Evidence for the pathway: by sequence model
